ISYNA1: innate immunity interactions
Curated in InnateDB. Organism: Homo sapiens.

- ATG12 physically associates with ISYNA1 (IPS-1) (physical association). coimmunoprecipitation, epithelial cell, embryonic kidney cell line, PMID 17709747
- ATG5 physically associates with ISYNA1 (IPS-1) (physical association). coimmunoprecipitation, epithelial cell, embryonic kidney cell line, PMID 17709747